CMP-3-deoxy-D-manno-octulosonate biosynthesis in Salmonella paratyphi C (strain RKS4594)

Class: Nucleotide-sugar biosynthesis

Sub-pathway: CMP-3-deoxy-D-manno-octulosonate from 3-deoxy-D-manno-octulosonate and CTP
Step 1 of 1: 3-deoxy-manno-octulosonate cytidylyltransferase, gene kdsB (SPC_0989), UniProt C0PXV5, EC 2.7.7.38
  3-deoxy-alpha-D-manno-oct-2-ulosonate + CTP = CMP-3-deoxy-beta-D-manno-octulosonate + diphosphate [RHEA:23448]
  Location: Cytoplasm
  Evidence for the pathway: by sequence model
